FAM114A1 (Homo sapiens): relations recorded in Comparative Toxicogenomics Database
Gene-to-gene relations here were derived automatically, often by joining two papers through a shared chemical. They need not mean that one gene acts on the other.

FAM114A1 has its expression controlled by NOG [PMID 27188386]; TGFB1 [PMID 30165855].
FAM114A1 is affected by (-)-epigallocatechin 3-gallate [PMID 22079256]; 17beta-estradiol [PMID 30165855]; 4,4'-sulfonyldiphenol [PMID 31601247]; 5-fluorouracil [PMID 16584549]; Bisphenol B [PMID 34186270]; Lactic Acid [PMID 30851411]; N(alpha)-methyl-L-tryptophan [PMID 31054353]; acrolein [PMID 32699268]; aflatoxin B1 [PMID 27153756]; alpha-pinene [PMID 32699268]; aristolochic acid A [PMID 33212167]; benzo[a]pyrene [PMID 27901495]; bis(2-ethylhexyl) phthalate [PMID 31163220]; bisphenol A [PMID 34186270]; copper(II) sulfate [PMID 19549813]; cyclosporin A [PMID 20106945]; dorsomorphin [PMID 27188386]; doxorubicin [PMID 29803840]; entinostat [PMID 26272509, 27188386]; ivermectin [PMID 32959892]; ochratoxin A [PMID 30559759]; ozone [PMID 32699268]; paracetamol [PMID 21420995, 33387578]; phenylmercury acetate [PMID 26272509, 27188386]; potassium chromate [PMID 22079256].
FAM114A1 is affected by quercetin [PMID 21632981]; sodium arsenite [PMID 29319823]; sunitinib [PMID 31533062]; torcetrapib [PMID 23228038]; trichostatin A [PMID 24935251]; urethane [PMID 28818685]; valproic acid [PMID 19101580, 23179753, 24383497, 24935251, 25979313, 26272509 and 3 more]; volatile organic compound [PMID 32699268]; vorinostat [PMID 26272509, 27188386].